Text mining of the figure suggests these Homo sapiens genes: DHPS

Caption: Simplified metabolic pathways for taurine (modified from Kyoto Encyclopedia of Genes and Genomes (KEGG) pathway map 00430) (A) and sulfoquinovose (modified from Denger et al. [] and Felux et al. []) (B). SQDG, sulfoquinovosyl diacylglycerols; SQ, sulfoquinovose; DHPS, 2,3-dihydroxy-1-propanesulfonate. Compounds quantifiable by the presented method are highlighted in red.
Paper: Multiplexed Quantitative Assessment of the Fate of Taurine and Sulfoquinovose in the Intestinal Microbiome. Sven-Bastiaan Haange, et al. Metabolites. 2020 Nov;10(11):430. PMC7692227, F1
Pathway figure: Simplified metabolic pathways for taurine (modified from Kyoto Encyclopedia of Genes and Genomes (KEGG) pathway map 00430) (A) and sulfoquinovose (modified from Denger et al
